EC 3.2.1.37: xylan 1,4-beta-xylosidase (BRENDA) (part 1 of 11)
Reaction: Hydrolysis of (1->4)-beta-D-xylans, to remove successive D-xylose residues from the non-reducing termini
Class: Hydrolases > Glycosylases > Glycosidases, i.e. enzymes that hydrolyse O- and S-glycosyl compounds
Synonyms: 1,4-beta-D-xylan xylohydrolase, 1.4-beta-D-xylanase, exo-type, ABF3, AbfA, AbfB, alpha-arabinofuranosidase/beta-xylosidase, alpha-L-arabinofuranosidase, alpha-L-arabinofuranosidase 3, alpha-L-arabinofuranoside arabinofuranohydrolase, arabinofuranosidase 3, AXH-d3, beta-D-xylopyranosidase, beta-D-xylosidase, beta-D-xylosidase/alpha-L-arabinofuranosidase, beta-D-xyloside xylohydrolase, beta-glucosidase/xylosidase, beta-xylosidase, beta-xylosidase A, beta-xylosidase B, beta-xylosidase I, beta-xylosidase II, beta-xylosidase-1, beta-xylosidase-2, beta-xylosidase-3, beta-xylosidase-4, betaXTE, betaXTR, bifunctional beta-glucosidase/xylosidase, BlxA, Bxl1, exo-1,4-beta-D-xylosidase, exo-1,4-beta-xylosidase, Exo-beta-(1,4)-xylanase, GH43B6, More, Rubg3A, Rubg3B, RuBGX1, RuXyn1, SSO3032, Xyl I, XYL1, Xyl3A, XYL4, XYLA, Xylan 1,4-beta-xylosidase, xylanase, XylB, XylC, xylobiase, xylosidase, XynB, XynB2, XynB3
KEGG pathways: Amino sugar and nucleotide sugar metabolism
MetaCyc pathways: (1,4)-beta-D-xylan degradation

Protein in Aspergillus niger: studied in [Rodionova 1983, Oguntimein 1980a, Oguntimein 1980b, Takenishi 1973, Pedersen 2007, Benassi 2014, Boyce 2018, Patel 2018]; xlnD (O00089) (coexpression of enzyme with Trichoderma reesei xylanayse II in Saccharomyces cerevisiae) [La Grange 2001]; A0A023J5W7 [Choengpanya 2015a, Choengpanya 2015b]
Natural substrates and products in Aspergillus niger: xylobiose + H2O -> beta-D-xylose + D-xylose (transxylosylation activity) [Rodionova 1983]; xylo-oligosaccharides + H2O -> beta-D-xylose + ? (decrease of activity with increasing polymerization of substrates) [Takenishi 1973]; xylobiose + H2O -> beta-D-xylose + D-xylose (most rapidly hydrolyzed) [Takenishi 1973]; xylobiose + H2O -> xylotriose + ? (transxylosylation activity) [Takenishi 1973]
Substrates and products in Aspergillus niger: (2-hydroxymethylphenyl)-beta-D-glucopyranoside + H2O -> 2-hydroxymethylphenol + beta-D-glucose (low activity) [Rodionova 1983]; 2-O-beta-D-glucopyranosyl-D-glucopyranoside + H2O -> beta-D-glucose + D-glucose (sophorose, low activity) [Rodionova 1983]; 3-O-beta-D-glucopyranosyl-D-glucopyranoside + H2O -> beta-D-glucose + D-glucose (laminaribiose, low activity) [Rodionova 1983]; 4-nitrophenyl beta-D-glucopyranoside + H2O -> 4-nitrophenol + D-glucopyranose (low activity) [Rodionova 1983]; 4-O-beta-D-glucopyranosyl-D-glucose + H2O -> beta-D-glucose + D-glucose (cellobiose, 30% activity) [Rodionova 1983]; 6-O-beta-D-glucopyranosyl-D-glucose + H2O -> beta-D-glucose + D-glucose (gentiobiose, low activity) [Rodionova 1983]; methyl-beta-D-xyloside + H2O -> beta-D-xylose + methanol (very low activity) [Rodionova 1983]; p-nitrophenyl alpha-L-arabinoside + H2O -> p-nitrophenol + alpha-L-arabinose (low activity) [Rodionova 1983]; p-nitrophenyl beta-D-xylopyranoside + H2O -> p-nitrophenol + beta-D-xylopyranose [Rodionova 1983, Oguntimein 1980b]; phenyl 4-O-beta-D-glucopyranosyl-D-glucopyranoside + H2O -> phenyl beta-D-glucopyranoside + D-glucose (25% activity) [Rodionova 1983]; phenyl beta-D-glucopyranoside + H2O -> phenol + D-glucopyranose (low activity) [Rodionova 1983]; xylopentaose + H2O -> beta-D-xylose + ? [Rodionova 1983, Takenishi 1973]; xylotriose + H2O -> beta-D-xylose + xylobiose [Rodionova 1983, Takenishi 1973]; p-nitrophenyl beta-D-xylopyranoside + H2O -> p-nitrophenol + beta-D-xylopyranose (activity after immobililization on alumina or silica) [Oguntimein 1980a]; o-nitrophenyl beta-D-xylopyranoside + H2O -> o-nitrophenol + beta-D-xylopyranose [Oguntimein 1980b]; 3 xylotriose -> xylotetraose + xylopentaose (transxylosylation activity) [Takenishi 1973]; phenyl beta-D-xylopyranoside + H2O -> phenol + beta-D-xylopyranose [Takenishi 1973]; xylobiosylxylitol + H2O -> xylose + xylitol [Takenishi 1973]; xylosylxylitol + H2O -> xylose + xylitol [Takenishi 1973]; xylotetraose + H2O -> xylotriose + beta-D-xylose [Takenishi 1973, Choengpanya 2015b]; p-nitrophenyl-beta-D-xylopyranoside + H2O -> p-nitrophenol + beta-D-xylopyranose [La Grange 2001]; wheat arabinoxylan + H2O -> D-xylose + ? [Pedersen 2007]; 3,4-dinitrophenyl beta-D-xylopyranoside + H2O -> 3,4-dinitrophenol + D-xylopyranose [Choengpanya 2015a]; 4-nitrophenyl alpha-L-arabinofuranoside + H2O -> 4-nitrophenol + alpha-L-arabinofuranose [Choengpanya 2015a, Patel 2018]
Substrates and products in Aspergillus niger: 4-nitrophenyl beta-D-glucopyranoside + H2O -> 4-nitrophenol + beta-D-glucose [Choengpanya 2015a]; 4-nitrophenyl beta-D-xylopyranoside + H2O -> 4-nitrophenol + D-xylopyranose [Choengpanya 2015a]; beechwood xylan + H2O -> ? [Choengpanya 2015a]; the enzyme displays an exo-type activity with retention of the beta-configuration, and a synergistic action with xylanase in hydrolysis of beechwood xylan [Choengpanya 2015a]; xylobiose + H2O -> 2 D-xylose [Choengpanya 2015a]; 4-nitrophenyl alpha-L-arabinofuranoside + H2O -> 4-nitrophenol + alpha-L-arabinofuranose (activity is 20% compared to activity with 4-nitrophenyl-beta-D-xylopyranoside) [Boyce 2018]; 4-nitrophenyl beta-D-glucopyranoside + H2O -> 4-nitrophenol + beta-D-glucopyranose (activity is 20% compared to activity with 4-nitrophenyl-beta-D-xylopyranoside) [Boyce 2018]; 4-nitrophenyl beta-D-xylopyranoside + H2O -> 4-nitrophenol + beta-D-xylopyranose [Boyce 2018, Patel 2018]; beechwood xylan + H2O -> ? (the purified enzyme acts synergistically with Aspergillus niger endo-1,4-beta-xylanase in the hydrolysis of beechwood xylan) [Boyce 2018]; during hydrolysis of pretreated straw lignocellulose at 70 °C using a commercial lignocellulosic enzyme cocktail, inclusion of the purified enzyme results in a 19fold increase in the amount of xylose produced after 6 h. No activity is detected on 4-nitrophenyl beta-D-cellobioside [Boyce 2018]; 4-nitrophenyl beta-D-glucopyranoside + H2O -> 4-nitrophenol + beta-D-glucopyranose [Patel 2018]; birchwood xylan + H2O -> beta-D-xylose + ? [Patel 2018]; 3,4-dinitrophenyl beta-D-xyloside + H2O -> 3,4-dinitrophenol + D-xylose (48 activity compared to 4-nitrophenyl beta-D-xyloside) [Choengpanya 2015b]; 4-nitrophenyl alpha-L-arabinopyranoside + H2O -> 4-nitrophenol + L-arabinopyranose (4.9% activity compared to 4-nitrophenyl beta-D-xyloside) [Choengpanya 2015b]; 4-nitrophenyl beta-D-glucoside + H2O -> 4-nitrophenol + D-glucose (0.7% activity compared to 4-nitrophenyl beta-D-xyloside) [Choengpanya 2015b]; 4-nitrophenyl beta-D-xyloside + H2O -> 4-nitrophenol + D-xylose (100% activity) [Choengpanya 2015b]; beechwood xylan + H2O -> xylobiose + ? [Choengpanya 2015b]; xylobiose + H2O -> 2 D-xylose (0.4% activity compared to 4-nitrophenyl beta-D-xyloside) [Choengpanya 2015b]
Metals and ions in Aspergillus niger: Ca2+ (addition of 10 mM CaCl2 enhances the beta-xylosidase activity by 10.22%) [Patel 2018]
Inhibitors (-) in Aspergillus niger: beta-D-xylose (competitive inhibition) [Rodionova 1983]; p-chloromercuribenzoate [Rodionova 1983]; beta-D-xylose [La Grange 2001]; xylobiose [La Grange 2001]; arabinose (full activity is observed in the presence of up to 50 mM arabinose. Activity is reduced to 88%, 80% and 70% of maximum activity at 100 mM, 150 mM and 200 mM arabinose, respectively) [Boyce 2018]; D-xylose (end-product inhibition) [Boyce 2018]; upon inclusion of glucose (10-200 mM) in the beta-xylosidase assay reaction mixture, the purified enzyme exhibits full activity relative to the control reaction without added glucose [Boyce 2018]; SDS (10 mM, 45% loss of activity) [Boyce 2018]; ZnSO4 (10 mM, 50% loss of activity) [Boyce 2018]; CoCl2 (10 mM, slight inhibition) [Patel 2018]; CuSO4 (10 mM, 71.34% inhibition) [Patel 2018]; MgSO4 (10 mM, slight inhibition) [Patel 2018]; MnSO4 (10 mM, slight inhibition) [Patel 2018]; Sodium azide (10 mM, 5-6% inhibition) [Patel 2018]
Ki in Aspergillus niger: 6.41 mM for xylobiose (pH 5.0, 50°C) [La Grange 2001]; 8.33 mM for beta-D-xylose (pH 5.0, 50°C) [La Grange 2001]; 7.458 mM for D-xylose (70°C, pH 5) [Boyce 2018]
KM in Aspergillus niger: 0.23 mM for p-nitrophenyl beta-D-xylopyranoside [Rodionova 1983]; 0.67 mM for xylobiose [Rodionova 1983]; 0.2 mM for o-nitrophenyl beta-D-xylopyranoside (soluble beta-xylosidase I) [Oguntimein 1980b]; 0.26 mM for o-nitrophenyl beta-D-xylopyranoside (immobilized beta-xylosidase II) [Oguntimein 1980b]; 0.39 mM for 3,4-dinitrophenyl beta-D-xylopyranoside (pH 4.0, 40°C) [Choengpanya 2015a]; 0.66 mM for 4-nitrophenyl beta-D-xylopyranoside (pH 4.0, 40°C) [Choengpanya 2015a]; 4.01 mM for 4-nitrophenyl beta-D-glucopyranoside (pH 4.0, 40°C) [Choengpanya 2015a]; 4.54 mM for 4-nitrophenyl alpha-L-arabinofuranoside (pH 4.0, 40°C) [Choengpanya 2015a]; 30.8 mM for xylobiose (pH 4.0, 40°C) [Choengpanya 2015a]; 0.7526 mM for 4-nitrophenyl beta-D-xylopyranoside (70°C, pH 5) [Boyce 2018]; 1.17 mM for 4-nitrophenyl beta-D-xylopyranoside (pH 4.0, 65°C) [Patel 2018]; 0.39 mM for 3,4-dinitrophenyl beta-D-xyloside (at pH 4.0 and 70°C) [Choengpanya 2015b]; 0.66 mM for 4-nitrophenyl beta-D-xyloside (at pH 4.0 and 70°C) [Choengpanya 2015b]; 4.01 mM for 4-nitrophenyl beta-D-glucoside (at pH 4.0 and 70°C) [Choengpanya 2015b]; 4.54 mM for 4-nitrophenyl alpha-L-arabinopyranoside (at pH 4.0 and 70°C) [Choengpanya 2015b]; 30.8 mM for xylobiose (at pH 4.0 and 70°C) [Choengpanya 2015b]
kcat in Aspergillus niger: 13.5 s-1 for 4-nitrophenyl beta-D-glucopyranoside (pH 4.0, 40°C) [Choengpanya 2015a]; 67.8 s-1 for xylobiose (pH 4.0, 40°C) [Choengpanya 2015a]; 93.8 s-1 for 3,4-dinitrophenyl beta-D-xylopyranoside (pH 4.0, 40°C) [Choengpanya 2015a]; 113 s-1 for 4-nitrophenyl alpha-L-arabinofuranoside (pH 4.0, 40°C) [Choengpanya 2015a]; 334 s-1 for 4-nitrophenyl beta-D-xylopyranoside (pH 4.0, 40°C) [Choengpanya 2015a]; 36.08 s-1 for 4-nitrophenyl beta-D-xylopyranoside (pH 4.0, 65°C) [Patel 2018]; 13.5 s-1 for 4-nitrophenyl beta-D-glucoside (at pH 4.0 and 70°C) [Choengpanya 2015b]; 67.8 s-1 for xylobiose (at pH 4.0 and 70°C) [Choengpanya 2015b]; 93.8 s-1 for 3,4-dinitrophenyl beta-D-xyloside (at pH 4.0 and 70°C) [Choengpanya 2015b]; 113 s-1 for 4-nitrophenyl alpha-L-arabinopyranoside (at pH 4.0 and 70°C) [Choengpanya 2015b]; 334 s-1 for 4-nitrophenyl beta-D-xyloside (at pH 4.0 and 70°C) [Choengpanya 2015b]
kcat/KM in Aspergillus niger: 2.2 mM-1 s-1 for xylobiose (pH 4.0, 40°C) [Choengpanya 2015a]; 3.4 mM-1 s-1 for 4-nitrophenyl beta-D-glucopyranoside (pH 4.0, 40°C) [Choengpanya 2015a]; 24.9 mM-1 s-1 for 4-nitrophenyl alpha-L-arabinofuranoside (pH 4.0, 40°C) [Choengpanya 2015a]; 242 mM-1 s-1 for 3,4-dinitrophenyl beta-D-xylopyranoside (pH 4.0, 40°C) [Choengpanya 2015a]; 504 mM-1 s-1 for 4-nitrophenyl beta-D-xylopyranoside (pH 4.0, 40°C) [Choengpanya 2015a]; 30.84 mM-1 s-1 for 4-nitrophenyl beta-D-xylopyranoside (pH 4.0, 65°C) [Patel 2018]; 2.2 mM-1 s-1 for xylobiose (at pH 4.0 and 70°C) [Choengpanya 2015b]; 3.37 mM-1 s-1 for 4-nitrophenyl beta-D-glucoside (at pH 4.0 and 70°C) [Choengpanya 2015b]; 24.9 mM-1 s-1 for 4-nitrophenyl alpha-L-arabinopyranoside (at pH 4.0 and 70°C) [Choengpanya 2015b]; 242 mM-1 s-1 for 3,4-dinitrophenyl beta-D-xyloside (at pH 4.0 and 70°C) [Choengpanya 2015b]; 504 mM-1 s-1 for 4-nitrophenyl beta-D-xyloside (at pH 4.0 and 70°C) [Choengpanya 2015b]
Specific activity in Aspergillus niger: 35.22 µmol/min/mg [Rodionova 1983]; 26.6 µmol/min/mg [Oguntimein 1980a]; 4.2 µmol/min/mg [Takenishi 1973]; 1.07 µmol/min/mg (pH 5.0, 40°C) [Pedersen 2007]; 15.5 µmol/min/mg (pH 5.0, 75°C) [Pedersen 2007]; 3.09 µmol/min/mg (substrate: 4-nitrophenyl alpha-L-arabinofuranoside, pH 4.0, 65°C) [Patel 2018]; 5.4 µmol/min/mg (substrate: birchwood xylan, pH 4.0, 65°C) [Patel 2018]; 31.5 µmol/min/mg (substrate: 4-nitrophenyl beta-D-glucopyranoside, pH 4.0, 65°C) [Patel 2018]; 61.17 µmol/min/mg (substrate: 4-nitrophenyl beta-D-xylopyranoside, pH 4.0, 65°C) [Patel 2018]; 74.4-76.5 µmol/min/mg (crude enzyme, at pH 4.0 and 70°C) [Choengpanya 2015b]; 125-140 µmol/min/mg (after 1.68fold purification, at pH 4.0 and 70°C) [Choengpanya 2015b]
Function in Aspergillus niger: physiological function (screening of thermophilic and thermotolerant filamentous fungi for the production of beta-xylosidase and arabinanase at different temperatures. beta-Xylosidase and arabinanase activities from mycelial extract (intracellular form) are higher in cultures grown at high temperatures (35-40°C), while the correspondent extracellular activities are favorably secreted from cultures at 30°C. Aspergillus niger and Aspergillus thermomutatus are the filamentous fungi with the most expressive production of beta-xylosidase and arabinanase, respectively) [Benassi 2014]
Localisation in Aspergillus niger: extracellular [Rodionova 1983, Takenishi 1973]
Source tissue in Aspergillus niger: cell culture [Rodionova 1983, Oguntimein 1980b, Takenishi 1973]
Post-translational modification in Aspergillus niger: glycoprotein (treatment with PNGase F results in a decrease in molecular weight to approximately 85000 Da confirming that the purified enzyme is glycosylated) [Boyce 2018]; glycoprotein (the enzyme has 10 potential N-glycosylation sites) [Choengpanya 2015b]
Subunits in Aspergillus niger: dimer (2 * 122000, SDS-PAGE) [Rodionova 1983]; x * 85100, calculated from gene sequence [La Grange 2001]; x * 120000, SDS-PAGE [Boyce 2018]; x * 120480, SDS-PAGE [Patel 2018]; x * 84500, calculated from amino acid sequence [Choengpanya 2015b]; x * 130000, glycosylated recombinant enzyme, calculated from amino acid sequence [Choengpanya 2015b]; x * 85000-90000, deglycosylated recombinant enzyme, calculated from amino acid sequence [Choengpanya 2015b]; x * 95100, recombinant enzyme as N-terminal fusion protein with the alpha-mating factor signal sequence and a poly-histidine tag, calculated from amino acid sequence [Choengpanya 2015b]
Molecular weight in Aspergillus niger: 122000 Da (2 * 122000, SDS-PAGE) [Rodionova 1983]; 253000 Da (gel filtration, SDS-PAGE) [Rodionova 1983]; 85100 Da (x * 85100, calculated from gene sequence) [La Grange 2001]; 120000 Da (SDS-PAGE) [Boyce 2018]; 120480 Da (SDS-PAGE) [Patel 2018]
pH optimum in Aspergillus niger: 3.8-4 [Rodionova 1983]; 3 (both, soluble and immobilized forms) [Oguntimein 1980b]; 3-4 [Takenishi 1973]; 3.2 [La Grange 2001]; 5 [Pedersen 2007]; 4-4.5 [Choengpanya 2015a, Choengpanya 2015b]; 4.5 [Boyce 2018]; 4 [Patel 2018]
pH range in Aspergillus niger: 3.4-5.5 (over 69% of maximum activity is observed in the pH range 3.4 to 5.5) [Boyce 2018]; 3.5-4.5 (pH 3.5: 73% of maximal activity, pH 4.5: 78% of maximal activity) [Patel 2018]
Temperature optimum in Aspergillus niger: 70 °C [Rodionova 1983, Choengpanya 2015a, Choengpanya 2015b]; 60 °C [La Grange 2001]; 75 °C [Pedersen 2007]; 70-75 °C [Boyce 2018]; 65 °C [Patel 2018]
Temperature range in Aspergillus niger: 60-77 °C (over 50% of maximum activity is observed from 60°C to 77°C) [Boyce 2018]; 60-70 °C (60°C: 81% of maximal activity, 70°C: 78% of maximal activity) [Patel 2018]
pH stability in Aspergillus niger: 3-8 (stable within) [Rodionova 1983]; 4 (soluble beat-xylosidase I, highly stable up to, immobilized beta-xylosidase II 10 times more stable) [Oguntimein 1980b]; 4-7 (stable at 30°C for 24 h, at 70°C for 15 min) [Takenishi 1973]; 4 (the enzyme retain its activity up to 87.37% at pH 4 after 3 h) [Patel 2018]; 5 (3 h, activity is reduced to 30.21%) [Patel 2018]; 6 (3 h, activity is reduced to 23.07%) [Patel 2018]; 2-6.5 (the recombinant enzyme is stable up to pH 6.5, when incubated at 4°C for 4 h) [Choengpanya 2015b]
Thermal stability in Aspergillus niger: 50 °C (stable up to 1 h) [Rodionova 1983]; 65 °C (highly stable at pH 4.0, immobilized beta-xylosidase II 10 times more stable) [Oguntimein 1980b]; 50 °C (optimum stability at) [La Grange 2001]; 60 °C (1 h, 99% residual activity) [Pedersen 2007]; 75 °C (1 h, 44% residual activity) [Pedersen 2007]; 60 °C (24 h, enzyme retains full activity. 72 h, 9% loss of activity) [Boyce 2018]; 65 °C (24 h, enzyme retains full activity. 72 h, 13% loss of activity) [Boyce 2018]; 70 °C (18 h, 48% loss of activity) [Boyce 2018]; 65 °C (3 h, stable) [Patel 2018]; 75 °C (51.13% activity is retained after 1 h. 15% activity is retained up to 3 h) [Patel 2018]; 30-60 °C (the recombinant enzyme shows thermostability up to 60°C with more than 60% activity remaining after incubation at this temperature for 30 min) [Choengpanya 2015b]
Cloning in Aspergillus niger: expression in Pichia pastoris [Choengpanya 2015a]; expressed in Pichia pastoris strains Y11430 and KM71H as an N-terminal fusion protein with the alpha-mating factor signal sequence and a poly-histidine tag [Choengpanya 2015b]
Purification in Aspergillus niger: to homogeneity by 4step chromatography [Rodionova 1983]; further purification from commercially available enzyme by 2step chromatogarphy [Oguntimein 1980a]; to homogeneity by 3step chromatography [Takenishi 1973]; recombinant protein [Choengpanya 2015a]; phenyl Sepharose column chromatography [Choengpanya 2015b]
Application in Aspergillus niger: biotechnology (coexpression of enzyme with Trichoderma reesei xylanase II in Saccharomyces cerevisiae allows for degradation of birchwood xylan to D-xylose) [La Grange 2001]; synthesis (upon codon optimization for expression in Pichia pastoris, the expression level increases to 5.7 g/l in a fermenter system) [Choengpanya 2015a]; biofuel production (the relatively broad pH profile is favourable for industrial application as it offers potential flexibility in terms of process pH and is in line with the current pH range of lignocellulose enzymatic hydrolysis processes for bioethanol production) [Boyce 2018]; industry (the relatively broad pH profile is favourable for industrial application as it offers potential flexibility in terms of process pH and is in line with the current pH range of lignocellulose enzymatic hydrolysis processes for bioethanol production) [Boyce 2018]; degradation (the enzyme is useful for degradation of lignocellulosic biomass in bioethanol production, pulp bleaching process and beverage industry) [Choengpanya 2015b]
Names used in Aspergillus niger: beta-xylosidase I (soluble form) [Oguntimein 1980b]; beta-xylosidase II (immobilized on silica or alumina) [Oguntimein 1980b]; glycoside hydrolase family 3 beta-xylosidase [Choengpanya 2015b]

Protein in Selenomonas ruminantium: studied in [Jordan 2009a, Jordan 2010, Jordan 2009b, Terrasan 2016, Fu 2017]
Substrates and products in Selenomonas ruminantium: 1,4-beta-D-xylobiose + H2O -> 2 D-xylose (thermodynamic parameters for hydrolysis. Rate enhancement kcat/knon, increases with decreasing temperature) [Jordan 2009a]; 4-nitrophenyl alpha-L-arabinofuranoside + H2O -> 4-nitrophenol + alpha-L-arabinofuranose (thermodynamic parameters for hydrolysis. Rate enhancement kcat/knon, increases with decreasing temperature) [Jordan 2009a]; 4-nitrophenyl beta-D-xylopyranoside + H2O -> 4-nitrophenol + beta-D-xylopyranose (thermodynamic parameters for hydrolysis. Rate enhancement kcat/knon, increases with decreasing temperature) [Jordan 2009a]; 4-nitrophenyl alpha-L-arabinofuranoside + H2O -> 4-nitrophenol + alpha-L-arabinofuranose [Jordan 2010, Jordan 2009b, Terrasan 2016]; 4-nitrophenyl beta-D-xylopyranoside + H2O -> 4-nitrophenol + beta-D-xylopyranose [Jordan 2010, Jordan 2009b, Terrasan 2016]; 4-nitrophenyl alpha-D-xylopyranoside + H2O -> 4-nitrophenol + beta-D-xylopyranose [Fu 2017]; 4-nitrophenyl beta-D-glucopyranoside + H2O -> 4-nitrophenol + beta-D-glucose [Fu 2017]
Metals and ions in Selenomonas ruminantium: Ca2+ (activates) [Fu 2017]; Mn2+ (activates) [Fu 2017]
Inhibitors (-) in Selenomonas ruminantium: triethanolamine [Jordan 2010, Jordan 2009b]; 1,3-bis[tris(hydroxymethyl)methylamino]propane [Jordan 2009b]; 1-amino-2-propanol [Jordan 2009b]; 1-aminopropane [Jordan 2009b]; 2-hydroxypropane [Jordan 2009b]; bis-(2-hydroxyethyl)amino-tris(hydroxymethyl)methane [Jordan 2009b]; diethanolamine [Jordan 2009b]; ethanol [Jordan 2009b]; ethanolamine [Jordan 2009b]; ethylamine [Jordan 2009b]; Tris(hydroxymethyl)aminomethane [Jordan 2009b]; D-glucose [Terrasan 2016]; D-xylose [Terrasan 2016]; Co2+ [Fu 2017]; Cu2+ [Fu 2017]; EDTA [Fu 2017]; Fe3+ [Fu 2017]; Mg2+ [Fu 2017]; SDS [Fu 2017]
Ki in Selenomonas ruminantium: 0.088 mM for triethanolamine (wild-type, substrate 4-nitrophenyl-beta-D-xylopyranoside, pH 8.0, 25°C) [Jordan 2010]; 0.111 mM for triethanolamine (wild-type, substrate 4-nitrophenyl-beta-D-xylopyranoside, pH 7.0, 25°C) [Jordan 2010]; 0.121 mM for triethanolamine (wild-type, substrate 4-nitrophenyl-alpha-L-arabinofuranoside, pH 7.0, 25°C) [Jordan 2010]; 0.54 mM for triethanolamine (wild-type, substrate 4-nitrophenyl-beta-D-xylopyranoside, pH 6.0, 25°C) [Jordan 2010]; 33.2 mM for triethanolamine (mutant E186A, substrate 4-nitrophenyl-beta-D-xylopyranoside, pH 8.0, 25°C) [Jordan 2010]; 47 mM for triethanolamine (mutant E186A, substrate 4-nitrophenyl-alpha-L-arabinofuranoside, pH 8.0, 25°C) [Jordan 2010]; 145 mM for triethanolamine (mutant E186A, substrate 4-nitrophenyl-beta-D-xylopyranoside, pH 7.0, 25°C) [Jordan 2010]; 418 mM for triethanolamine (mutant E186A, substrate 4-nitrophenyl-beta-D-xylopyranoside, pH 6.0, 25°C) [Jordan 2010]; 815 mM for triethanolamine (mutant E186A, substrate 4-nitrophenyl-alpha-L-arabinofuranoside, pH 7.0, 25°C) [Jordan 2010]; 0.109 mM for triethanolamine (substrate 4-nitrophenyl-beta-D-xylopyranoside, 25°C, pH 7.0) [Jordan 2009b]; 0.112 mM for triethanolamine (substrate 4-nitrophenyl-alpha-L-arabinofuranoside, 25°C, pH 7.0) [Jordan 2009b]; 0.205 mM for diethanolamine (substrate 4-nitrophenyl-beta-D-xylopyranoside, 25°C, pH 7.0) [Jordan 2009b]; 0.22 mM for diethanolamine (substrate 4-nitrophenyl-alpha-L-arabinofuranoside, 25°C, pH 7.0) [Jordan 2009b]; 0.7 mM for ethanolamine (substrate 4-nitrophenyl-beta-D-xylopyranoside, 25°C, pH 7.0) [Jordan 2009b]; 0.92 mM for ethanolamine (substrate 4-nitrophenyl-alpha-L-arabinofuranoside, 25°C, pH 7.0) [Jordan 2009b]; 1.7 mM for 1-amino-2-propanol (substrate 4-nitrophenyl-beta-D-xylopyranoside, 25°C, pH 7.0) [Jordan 2009b]; 2.31 mM for 1-amino-2-propanol (substrate 4-nitrophenyl-alpha-L-arabinofuranoside, 25°C, pH 7.0) [Jordan 2009b]; 4-10 mM for 1-aminopropane (substrate 4-nitrophenyl-beta-D-xylopyranoside, 25°C, pH 7.0) [Jordan 2009b]; 5.3 mM for bis-(2-hydroxyethyl)amino-tris(hydroxymethyl)methane (substrate 4-nitrophenyl-beta-D-xylopyranoside, 25°C, pH 7.0) [Jordan 2009b]; 5.9 mM for Tris(hydroxymethyl)aminomethane (substrate 4-nitrophenyl-beta-D-xylopyranoside, 25°C, pH 7.0) [Jordan 2009b]; 6 mM for Tris(hydroxymethyl)aminomethane (substrate 4-nitrophenyl-alpha-L-arabinofuranoside, 25°C, pH 7.0) [Jordan 2009b]; 6.2 mM for bis-(2-hydroxyethyl)amino-tris(hydroxymethyl)methane (substrate 4-nitrophenyl-alpha-L-arabinofuranoside, 25°C, pH 7.0) [Jordan 2009b]
Ki in Selenomonas ruminantium: 7 mM for 1,3-bis[tris(hydroxymethyl)methylamino]propane (substrate 4-nitrophenyl-alpha-L-arabinofuranoside, 25°C, pH 7.0) [Jordan 2009b]; 7.7 mM for 1,3-bis[tris(hydroxymethyl)methylamino]propane (substrate 4-nitrophenyl-beta-D-xylopyranoside, 25°C, pH 7.0) [Jordan 2009b]; 460 mM for ethylamine (substrate 4-nitrophenyl-beta-D-xylopyranoside, 25°C, pH 7.0) [Jordan 2009b]; 1000 mM for 2-hydroxypropane (substrate 4-nitrophenyl-beta-D-xylopyranoside, 25°C, pH 7.0) [Jordan 2009b]; 1900 mM for ethanol (substrate 4-nitrophenyl-beta-D-xylopyranoside, 25°C, pH 7.0) [Jordan 2009b]
KM in Selenomonas ruminantium: 0.133 mM for 4-nitrophenyl-alpha-L-arabinofuranoside (mutant E186A, pH 8.0, 25°C) [Jordan 2010]; 0.152 mM for 4-nitrophenyl-alpha-L-arabinofuranoside (mutant E186A, pH 7.0, 25°C) [Jordan 2010]; 0.177 mM for 4-nitrophenyl-alpha-L-arabinofuranoside (mutant E186A, pH 6.0, 25°C) [Jordan 2010]; 0.33 mM for 4-nitrophenyl-beta-D-xylopyranoside (wild-type, pH 8.0, 25°C) [Jordan 2010]; 0.39 mM for 4-nitrophenyl-beta-D-xylopyranoside (wild-type, pH 7.0, 25°C) [Jordan 2010]; 0.599 mM for 4-nitrophenyl-beta-D-xylopyranoside (wild-type, pH 6.0, 25°C) [Jordan 2010]; 0.715 mM for 4-nitrophenyl-alpha-L-arabinofuranoside (wild-type, pH 6.0, 25°C) [Jordan 2010]; 1.08 mM for 4-nitrophenyl-alpha-L-arabinofuranoside (wild-type, pH 7.0, 25°C) [Jordan 2010]; 2.57 mM for 4-nitrophenyl-beta-D-xylopyranoside (mutant E186A, pH 8.0, 25°C) [Jordan 2010]; 2.82 mM for 4-nitrophenyl-beta-D-xylopyranoside (mutant E186A, pH 6.0, 25°C) [Jordan 2010]; 3.27 mM for 4-nitrophenyl-beta-D-xylopyranoside (mutant E186A, pH 7.0, 25°C) [Jordan 2010]; 4.09 mM for 4-nitrophenyl-alpha-L-arabinofuranoside (wild-type, pH 8.0, 25°C) [Jordan 2010]; 0.45 mM for 4-nitrophenyl beta-D-xylopyranoside (pH and temperature not specified in the publication) [Terrasan 2016]
kcat in Selenomonas ruminantium: 0.0000036 s-1 for 4-nitrophenyl-alpha-L-arabinofuranoside (mutant E186A, pH 7.0, 25°C) [Jordan 2010]; 0.0000044 s-1 for 4-nitrophenyl-alpha-L-arabinofuranoside (mutant E186A, pH 8.0, 25°C) [Jordan 2010]; 0.0000045 s-1 for 4-nitrophenyl-alpha-L-arabinofuranoside (mutant E186A, pH 6.0, 25°C) [Jordan 2010]; 0.0014 s-1 for 4-nitrophenyl-beta-D-xylopyranoside (mutant E186A, pH 6.0, 25°C) [Jordan 2010]; 0.0016 s-1 for 4-nitrophenyl-beta-D-xylopyranoside (mutant E186A, pH 7.0, 25°C) [Jordan 2010]; 0.0016 s-1 for 4-nitrophenyl-beta-D-xylopyranoside (mutant E186A, pH 8.0, 25°C) [Jordan 2010]; 2.36 s-1 for 4-nitrophenyl-beta-D-xylopyranoside (wild-type, pH 8.0, 25°C) [Jordan 2010]; 3.05 s-1 for 4-nitrophenyl-alpha-L-arabinofuranoside (wild-type, pH 8.0, 25°C) [Jordan 2010]; 3.13 s-1 for 4-nitrophenyl-alpha-L-arabinofuranoside (wild-type, pH 6.0, 25°C) [Jordan 2010]; 3.28 s-1 for 4-nitrophenyl-alpha-L-arabinofuranoside (wild-type, pH 7.0, 25°C) [Jordan 2010]; 14.4 s-1 for 4-nitrophenyl-beta-D-xylopyranoside (wild-type, pH 7.0, 25°C) [Jordan 2010]; 29.3 s-1 for 4-nitrophenyl-beta-D-xylopyranoside (wild-type, pH 6.0, 25°C) [Jordan 2010]; 3.14 s-1 for 4-nitrophenyl-alpha-L-arabinofuranoside (pH 7.0, 25°C) [Jordan 2009b]; 3.34 s-1 for 4-nitrophenyl-alpha-L-arabinofuranoside (presence of tris(hydroxymethyl)aminomethane, pH 7.0, 25°C) [Jordan 2009b]; 31.5 s-1 for 4-nitrophenyl-beta-D-xylopyranoside (presence of tris(hydroxymethyl)aminomethane, pH 7.0, 25°C) [Jordan 2009b]; 32.5 s-1 for 4-nitrophenyl-beta-D-xylopyranoside (pH 7.0, 25°C) [Jordan 2009b]; 0.82 s-1 for 4-nitrophenyl beta-D-xylopyranoside (pH and temperature not specified in the publication) [Terrasan 2016]
kcat/KM in Selenomonas ruminantium: 0.000024 mM-1 s-1 for 4-nitrophenyl-alpha-L-arabinofuranoside (mutant E186A, pH 7.0, 25°C) [Jordan 2010]; 0.000025 mM-1 s-1 for 4-nitrophenyl-alpha-L-arabinofuranoside (mutant E186A, pH 6.0, 25°C) [Jordan 2010]; 0.000033 mM-1 s-1 for 4-nitrophenyl-alpha-L-arabinofuranoside (mutant E186A, pH 8.0, 25°C) [Jordan 2010]; 0.0005 mM-1 s-1 for 4-nitrophenyl-beta-D-xylopyranoside (mutant E186A, pH 7.0, 25°C) [Jordan 2010]; 0.00051 mM-1 s-1 for 4-nitrophenyl-beta-D-xylopyranoside (mutant E186A, pH 6.0, 25°C) [Jordan 2010]; 0.00062 mM-1 s-1 for 4-nitrophenyl-beta-D-xylopyranoside (mutant E186A, pH 8.0, 25°C) [Jordan 2010]; 0.746 mM-1 s-1 for 4-nitrophenyl-alpha-L-arabinofuranoside (wild-type, pH 8.0, 25°C) [Jordan 2010]; 3.03 mM-1 s-1 for 4-nitrophenyl-alpha-L-arabinofuranoside (wild-type, pH 7.0, 25°C) [Jordan 2010]; 4.38 mM-1 s-1 for 4-nitrophenyl-alpha-L-arabinofuranoside (wild-type, pH 6.0, 25°C) [Jordan 2010]; 7.13 mM-1 s-1 for 4-nitrophenyl-beta-D-xylopyranoside (wild-type, pH 8.0, 25°C) [Jordan 2010]; 36.4 mM-1 s-1 for 4-nitrophenyl-beta-D-xylopyranoside (wild-type, pH 7.0, 25°C) [Jordan 2010]; 48.9 mM-1 s-1 for 4-nitrophenyl-beta-D-xylopyranoside (wild-type, pH 6.0, 25°C) [Jordan 2010]; 2.72 mM-1 s-1 for 4-nitrophenyl-alpha-L-arabinofuranoside (presence of tris(hydroxymethyl)aminomethane, pH 7.0, 25°C) [Jordan 2009b]; 5 mM-1 s-1 for 4-nitrophenyl-alpha-L-arabinofuranoside (pH 7.0, 25°C) [Jordan 2009b]; 42.9 mM-1 s-1 for 4-nitrophenyl-beta-D-xylopyranoside (presence of tris(hydroxymethyl)aminomethane, pH 7.0, 25°C) [Jordan 2009b]; 60 mM-1 s-1 for 4-nitrophenyl-beta-D-xylopyranoside (pH 7.0, 25°C) [Jordan 2009b]; 1.82 mM-1 s-1 for 4-nitrophenyl beta-D-xylopyranoside (pH and temperature not specified in the publication) [Terrasan 2016]
Variants in Selenomonas ruminantium: E186A (The E186A mutation abolishes the pKa assigned to the catalytic acid E186, mutant enzyme binds only the neutral aminoalcohol triethanolamine, whereas wild-type enzyme binds only the cationic aminoalcohol. At pH 7.0 and 25°C, the ratio of kcat values for substrates 4-nitrophenyl-beta-D-xylopyranoside and 4-nitrophenyl-alpha-L-arabinofuranoside of E186A is 100fold that of wild-type enzyme) [Jordan 2010]
Subunits in Selenomonas ruminantium: homotetramer [Terrasan 2016]; x * 66000, SDS-PAGE [Fu 2017]
pH optimum in Selenomonas ruminantium: 6 [Fu 2017]
pH range in Selenomonas ruminantium: 4-6 (enzyme coated with polyethylenimine shows optimum activity in the pH range 4.06.0) [Terrasan 2016]
Temperature optimum in Selenomonas ruminantium: 55 °C (enzyme coated with polyethylenimine shows optimum activity at 55°C) [Terrasan 2016]; 55 °C [Fu 2017]
Stability in Selenomonas ruminantium: coating the enzyme with aldehyde-dextran or polyethylenimine, fully stabilizes the quaternary structure of the enzyme rendering much more stabilization to the biocatalyst. The enzyme coated with polyethylenimine of molecular weight 1300 is the most stable one exhibiting an half-life of more than 10 days at pH 5.0 and 50°C, being 240fold more stable than the free enzyme [Terrasan 2016]
Cloning in Selenomonas ruminantium: expressed in Pichia pastoris strain GS115 [Fu 2017]
Names used in Selenomonas ruminantium: beta-xylosidase [Terrasan 2016, Fu 2017]; Sxa [Fu 2017]

References:
[Rodionova 1983] Rodionova, N.A.; Tavobilov, I.M.; Bezborodov, A.M. beta-xylosidase from Aspergillus niger 15: Purification and properties (1983), J. Appl. Biochem., 5, 300-312.
[Oguntimein 1980a] Oguntimein, G.A.; Reilly, P.J. Purification and immobilization of Aspergillus niger beta-xylosidase (1980), Biotechnol. Bioeng., 22, 1127-1142.
[Oguntimein 1980b] Oguntimein, G.A.; Reilly, P.J. Properties of soluble and immobilized Aspergillus niger beta-xylosidase (1980), Biotechnol. Bioeng., 22, 1143-1154.
[Takenishi 1973] Takenishi, S.; Tsujisaka, Y.; Fukumoto, J. Studies on hemicellulases IV. Purification and properties of the beta-xylosidase produced by Aspergillus niger van Tieghem (1973), J. Biochem., 73, 335-343.
[La Grange 2001] La Grange, D.C.; Pretorius, I.S.; Claeyssens, M.; van Zyl, W.H. Degradation of xylan to D-xylose by recombinant Saccharomyces cerevisiae coexpressing the Aspergillus niger beta-xylosidase (xlnD) and the Trichoderma reesei xylanase II (xyn2) genes (2001), Appl. Environ. Microbiol., 67, 5512-5519.
[Pedersen 2007] Pedersen, M.; Lauritzen, H.K.; Frisvad, J.C.; Meyer, A.S. Identification of thermostable beta-xylosidase activities produced by Aspergillus brasiliensis and Aspergillus niger (2007), Biotechnol. Lett., 29, 743-748.
[Jordan 2009a] Jordan, D.; Braker, J. beta-D-Xylosidase from Selenomonas ruminantium: Thermodynamics of enzyme-catalyzed and noncatalyzed reactions (2009), Appl. Biochem. Biotechnol., 155, 330-346.
[Jordan 2010] Jordan, D.B.; Braker, J.D. beta-D-Xylosidase from Selenomonas ruminantium: role of glutamate 186 in catalysis revealed by site-directed mutagenesis, alternate substrates, and active-site inhibitor (2010), Appl. Biochem. Biotechnol., 161, 395-410.
[Jordan 2009b] Jordan, D.; Mertens, J.; Braker, J. Aminoalcohols as probes of the two-subsite active site of beta-D-xylosidase from Selenomonas ruminantium (2009), Biochim. Biophys. Acta, 1794, 144-158.
[Choengpanya 2015a] Choengpanya, K.; Arthornthurasuk, S.; Wattana-amorn, P.; Huang, W.T.; Plengmuankhae, W.; Li, Y.K.; Kongsaeree, P.T. Cloning, expression and characterization of beta-xylosidase from Aspergillus niger ASKU28 (2015), Protein Expr. Purif., 115, 132-140.
[Benassi 2014] Benassi, V.M.; de Lucas, R.C.; Jorge, J.A.; Polizeli, M.L. Screening of thermotolerant and thermophilic fungi aiming beta-xylosidase and arabinanase production (2014), Braz. J. Microbiol., 45, 1459-1467 .
[Terrasan 2016] Terrasan, C.; Aragon, C.; Masui, D.; Pessela, B.; Fernandez-Lorente, G.; Carmona, E.; Guisan, J. beta-Xylosidase from Selenomonas ruminantium Immobilization, stabilization, and application for xylooligosaccharide hydrolysis (2016), Biocatal. Biotransform., 34, 161-171 .
[Fu 2017] Fu, T.; Hu, W.; Chen, Y.; Wei, H.; Yang, G. High-level expression and characterization of Selenomonas ruminantium beta-xylosidase in Pichia pastoris (2017), Chin. J. Biotechnol., 33, 785-795 .
[Boyce 2018] Boyce, A.; Walsh, G. Purification and characterisation of a thermostable beta-xylosidase from Aspergillus niger van Tieghem of potential application in lignocellulosic bioethanol production (2018), Appl. Biochem. Biotechnol., 186, 712-730 .
[Patel 2018] Patel, H.; Kumar, A.K.; Shah, A. Purification and characterization of novel bi-functional GH3 family beta-xylosidase/beta-glucosidase from Aspergillus niger ADH-11 (2018), Int. J. Biol. Macromol., 109, 1260-1269 .
[Choengpanya 2015b] Choengpanya, K.; Arthornthurasuk, S.; Wattana-amorn, P.; Huang, W.T.; Plengmuankhae, W.; Li, Y.K.; Kongsaeree, P.T. Cloning, expression and characterization of beta-xylosidase from Aspergillus niger ASKU28 (2015), Protein Expr. Purif., 115, 132-140 .